Serine/threonine-protein kinase LATS2 (gene LATS2, UniProt Q9NRM7, HMDBP01406, locus 13q11-q12); also called Kinase phosphorylated during mitosis protein, Large tumor suppressor homolog 2, Serine/threonine-protein kinase kpm, Warts-like kinase

Organism: Homo sapiens
EC: 2.7.11.1
Location: Cytoplasm; Cytoplasm; Cytoplasm; cytoskeleton; cytoskeleton; centrosome; spindle pole
General function: Involved in protein serine/threonine kinase activity
Specific function: Negative regulator of YAP1 in the Hippo signaling pathway that plays a pivotal role in organ size control and tumor suppression by restricting proliferation and promoting apoptosis. The core of this pathway is composed of a kinase cascade wherein MST1/MST2, in complex with its regulatory protein SAV1, phosphorylates and activates LATS1/2 in complex with its regulatory protein MOB1, which in turn phosphorylates and inactivates YAP1 oncoprotein and WWTR1/TAZ. Phosphorylation of YAP1 by LATS2 inhibits its translocation into the nucleus to regulate cellular genes important for cell proliferation, cell death, and cell migration. Acts as a tumor suppressor which plays a critical role in centrosome duplication, maintenance of mitotic fidelity and genomic stability. Negatively regulates G1/S transition by down-regulating cyclin E/CDK2 kinase activity. Negative regulator of the androgen receptor
Domains: Pkinase (PF00069), Pkinase_C (PF00433)

Associated metabolites
Magnesium; Adenosine triphosphate; ADP

Gene Ontology
Function: catalytic activity; protein serine/threonine kinase activity; protein kinase activity; atp binding; adenyl nucleotide binding; binding; transferase activity; transferase activity, transferring phosphorus-containing groups; kinase activity; nucleoside binding; purine nucleoside binding; adenyl ribonucleotide binding
Process: phosphorylation; phosphate metabolic process; protein amino acid phosphorylation; phosphorus metabolic process; cellular metabolic process; metabolic process

References
PMID 14702039, PMID 18669648, PMID 15057823, PMID 17344846, PMID 10871863, PMID 10673337, PMID 12853976, PMID 15147269, PMID 15131260, PMID 15688006, PMID 16413547, PMID 18158288, PMID 19739119